ketanserin
Type: synthetic organic, approved drug

Targets:
5-HT1A receptor [HTR1A] (antagonist; pKi 5.0; human; PMID 1386736)
5-HT1B receptor [Htr1b] (antagonist; pKi 8.3; mouse; PMID 1557407)
5-HT1B receptor [HTR1B] (antagonist; pIC50 5.2-5.4; human; PMID 9303569, 9605573)
5-HT1D receptor [HTR1D] (antagonist; pKi 7.4-7.5; human; PMID 9303569, 8967979)
5-HT2A receptor [Htr2a] (antagonist; pKi 8.6-9.0; rat; PMID 11040033, 9655845)
5-HT2A receptor [HTR2A] (antagonist, selective; pKi 8.1-9.7; human; PMID 15322733, 8845011, 12738034)
5-HT2B receptor [HTR2B] (antagonist; pKi 6.1-6.7; human; PMID 15322733, 8845011, 12738034, 8078486, 9459568)
5-HT2B receptor [Htr2b] (antagonist; pKi 5.4; rat; PMID 8450835)
5-HT2C receptor [HTR2C] (antagonist; pKi 6.8-7.5; human; PMID 15322733, 8845011, 12738034, 10217294)
5-HT5A receptor [HTR5A] (antagonist; pKi 4.7; human; PMID 7988681)
5-HT7 receptor [Htr7] (antagonist; pKi 6.6-6.7; rat; PMID 8394362)
5-HT7 receptor [Htr7] (antagonist; pKi 6.4; mouse; PMID 8394987)
5-HT7 receptor [HTR7] (antagonist; pKi 5.9-6.5; human; PMID 11414657, 9298538, 8226867, 9720804)
α1A-adrenoceptor [ADRA1A] (antagonist; pKi 8.2; human; PMID 11459121)
α1B-adrenoceptor [ADRA1B] (antagonist; pKi 8.2; human; PMID 11459121)
α1D-adrenoceptor [ADRA1D] (antagonist; pKi 7.8; human; PMID 11459121)
D1 receptor [DRD1] (antagonist; pKi 6.7; human; PMID 1826762)
D5 receptor [DRD5] (antagonist; pKi 5.6; human; PMID 1826762)
Vesicular monoamine transporter 1 [SLC18A1] (inhibitor, inhibition, non-selective; pKi 5.8; human; PMID 8643547)
Vesicular monoamine transporter 2 [SLC18A2] (inhibitor, inhibition, non-selective; pKi 6.3; human; PMID 8643547)